nitroxyl
Mus musculus, Comparative Toxicogenomics Database, MeSH C039900

Interactions in context:
- 3-aminobenzamide inhibits the reaction [[oxyhyponitrite results in increased abundance of nitroxyl] which results in increased activity of CASP3 protein] (PMID 11744336)
- [oxyhyponitrite results in increased abundance of nitroxyl] which results in increased activity of CASP3 protein (PMID 11744336)
- nitroxyl affects the reaction [GPC1 protein results in increased cleavage of [GPC1 protein binds to Heparitin Sulfate]] (PMID 12732622)

Effects on cell and tissue processes:
- [oxyhyponitrite results in increased abundance of nitroxyl] which results in increased cellular response to DNA damage stimulus, in Thymocytes (PMID 11744336)
- 3-aminobenzamide inhibits the reaction [[oxyhyponitrite results in increased abundance of nitroxyl] which results in increased negative regulation of mitochondrial membrane potential], in Thymocytes (PMID 11744336)
- [oxyhyponitrite results in increased abundance of nitroxyl] which results in increased negative regulation of mitochondrial membrane potential, in Thymocytes (PMID 11744336)
- 3-aminobenzamide inhibits the reaction [[oxyhyponitrite results in increased abundance of nitroxyl] which results in increased positive regulation of apoptotic DNA fragmentation], in Thymocytes (PMID 11744336)
- [oxyhyponitrite results in increased abundance of nitroxyl] which results in increased positive regulation of apoptotic DNA fragmentation, in Thymocytes (PMID 11744336)
- 1,2-bis(2-aminophenoxy)ethane N,N,N',N'-tetraacetic acid acetoxymethyl ester inhibits the reaction [[oxyhyponitrite results in increased abundance of nitroxyl] which results in increased positive regulation of necrotic cell death], in Thymocytes (PMID 11744336)
- 3-aminobenzamide inhibits the reaction [[oxyhyponitrite results in increased abundance of nitroxyl] which results in increased positive regulation of necrotic cell death], in Thymocytes (PMID 11744336)
- N-(oxo-5,6-dihydrophenanthridin-2-yl)-N,N-dimethylacetamide hydrochloride inhibits the reaction [[oxyhyponitrite results in increased abundance of nitroxyl] which results in increased positive regulation of necrotic cell death], in Thymocytes (PMID 11744336)
- [oxyhyponitrite results in increased abundance of nitroxyl] which results in increased positive regulation of necrotic cell death, in Thymocytes (PMID 11744336)
- potassium ferricyanide inhibits the reaction [[oxyhyponitrite results in increased abundance of nitroxyl] which results in increased positive regulation of necrotic cell death], in Thymocytes (PMID 11744336)
- tempol inhibits the reaction [[oxyhyponitrite results in increased abundance of nitroxyl] which results in increased positive regulation of necrotic cell death], in Thymocytes (PMID 11744336)
- 3-aminobenzamide inhibits the reaction [[oxyhyponitrite results in increased abundance of nitroxyl] which results in increased positive regulation of superoxide anion generation], in Thymocytes (PMID 11744336)
- [oxyhyponitrite results in increased abundance of nitroxyl] which results in increased positive regulation of superoxide anion generation, in Thymocytes (PMID 11744336)
- 3-aminobenzamide inhibits the reaction [[oxyhyponitrite results in increased abundance of nitroxyl] which results in increased protein poly-ADP-ribosylation], in Thymocytes (PMID 11744336)
- [oxyhyponitrite results in increased abundance of nitroxyl] which results in increased protein poly-ADP-ribosylation, in Thymocytes (PMID 11744336)
